cob(I)yrinate a,c-diamide-[corrinoid adenosyltranferase] (cpd34863) in ModelSEED biochemistry

formula C45H56CoN6O12R, charge -5; SMILES *.CC1=C2[N]3[C@H]([C@H](CC(=O)[O-])[C@@]2(C)CCC(=O)[O-])[C@]2(C)[N+]4=C(C(C)=C5[N+]6=C(C=C7[N+](=C1[C@@H](CCC(=O)[O-])C7(C)C)[Co-3]364)[C@@H](CCC(=O)[O-])[C@]5(C)CC(N)=O)[C@@H](CCC(=O)[O-])[C@]2(C)CC(N)=O

MetaCyc CPD-20909

Formed in:
- Reduced-Flavoproteins + 2 cob(II)yrinate a,c-diamide-[corrinoid adenosyltranferase] <=> 3 H+ + Oxidized-Flavoproteins + 2 cob(I)yrinate a,c-diamide-[corrinoid adenosyltranferase] (rxn43649)
Consumed in:
- 2 ATP + 6 H+ + 2 cob(I)yrinate a,c-diamide-[corrinoid adenosyltranferase] <=> 2 Triphosphate + 2 Adenosyl cobyrinate diamide + 2 RH (rxn45451)